Text mining of the figure suggests these Homo sapiens genes: KEAP1, NQO1, BAX

Caption: Schematic summary of the effect and mechanism of baicalin on H2O2-induced oxidative stress, inflammation and apoptosis in BMECs. Baicalin resists H2O2-induced oxidative damage in BMECs by activating the Keap1/Nrf2 signaling pathway and reducing ROS production, which in turn inhibits NF-κB inflammation and the caspase3/Bcl-2 apoptotic pathway to maintain intracellular redox homeostasis
Paper: Evaluation the protective role of baicalin against H2O2-driven oxidation, inflammation and apoptosis in bovine mammary epithelial cells. Xiaohui Kong, et al. Front Vet Sci. 2024;11(NA). PMC11669685, F6
Pathway figure: Schematic summary of the effect and mechanism of baicalin on H2O2-induced oxidative stress, inflammation and apoptosis in BMECs
